BL module: A network visualization of the top 25 scoring genes in BL
A systems biology approach to prediction of oncogenes and molecular perturbation targets in B-cell lymphomas. Kartik M Mani, et al. Mol Syst Biol. 2008;4:169-169. PMC2267731, Figure 2

BL module: A network visualization of the top 25 scoring genes in BL. Transcription factors are shown as circles, whereas other proteins are shown as squares. Protein–protein interactions are also shown in beige, protein–DNA interactions are black with an arrowhead, and transcription factor-modulated interactions are shown in blue with a circular endpoint. Red/green indicates overexpression or underexpression (P<1e−8), respectively in BL versus GC cells. There are some notable characteristics of this figure. First, all 25 genes form a connected module, which would not occur by chance. Second, MYC appears to be a central regulator of this module, as a full 21 out of the 25 members are MYC targets. MYC also appears regulated by MYC-associated zinc-finger protein (MAZ), which is also not differentially expressed. Third, there are interesting sets of genes that emerge, such as SMAD1, which is known to be associated with some NHL, and members of the NFAT family, including NFATC3, NFATC4, and NFAT5 (these proteins are members of the Wnt-signaling pathway). There also appears to be a protein complex of COL1A2, COL6A1 COL6A2, and FN1, which are all upregulated (and members of the cell signaling and ECM–receptor interaction pathway). These module diagrams can serve as a useful platform for further hypothesis generation and biochemical investigation.

Candidate Homo sapiens genes, from OCR of the figure and alias matching: POU2F1, MAZ, BAX, MYB, TANK, FN1, SERPINE1
